glycyllysine
Homo sapiens, Comparative Toxicogenomics Database, MeSH C035809

Effects on cell and tissue processes:
- [glycyllysine analog binds to N-(2-carboxyethyl)pyrrole] which results in increased endothelial tube morphogenesis, in Human Umbilical Vein Endothelial Cells (PMID 27618287)
